Organism: Salmonella typhi

Member: UTP--glucose-1-phosphate uridylyltransferase, gene galF (STY2308), UniProt P0A2K8, EC 2.7.7.9
  alpha-D-glucose 1-phosphate + UTP + H(+) = UDP-alpha-D-glucose + diphosphate [RHEA:19889]

Pathway: nucleotide-sugar metabolism (carbohydrate metabolism) in Salmonella typhi.
